Cysteinyldopa <=> Phaeomelanin
KEGG reaction R08849

[Equation]
Cysteinyldopa <=> Phaeomelanin

[Compounds]
  Cysteinyldopa (C17935, C12H16N2O6S)
  Phaeomelanin (C17936)

[Pathways]
  Tyrosine metabolism (map00350)

[Comment]
  unclear reaction
